Rab GTPase-binding effector protein 2 (gene RABEP2, UniProt Q9H5N1, HMDBP08513, locus 16p11.2); also called Rabaptin-5beta

Organism: Homo sapiens
Location: Cytoplasm; Early endosome
General function: Involved in GTPase activator activity
Specific function: Plays a role in membrane trafficking and in homotypic early endosome fusion
Domains: Rab5-bind (PF09311), Rabaptin (PF03528)

Associated metabolites:
Guanosine triphosphate

Gene Ontology:
Function: gtpase activator activity; growth factor activity; enzyme activator activity; enzyme regulator activity; receptor binding; protein binding; binding

References:
PMID 14702039, PMID 15489334, PMID 19413330, PMID 9524116